CABP4
Organism: Homo sapiens
Identifier: P57796
Protein name: Calcium-binding protein 4

Regulation collected from pathway and interaction resources:
Binding partners, no direction known: CACNA1F [HPRD, Lit-BM-17; PMID 15452577, 27226626]

Intercellular roles and location: ecm, intracellular